TMBIM6: pathway-derived functional interactions
Reactome functional interaction network. Organism: Homo sapiens.

- TMBIM6 is acted on by [expression control] CTCF, ELK4, TAF1.